# EXOG
Organism: Homo sapiens
Identifier: Q9Y2C4
Protein name: Nuclease EXOG, mitochondrial

Regulation collected from pathway and interaction resources:
- AR (Androgen receptor) regulates transcription of EXOG [HTRIdb; PMID 20610535]

Intercellular roles and location: intracellular, transmembrane